Histidine Metabolism in Escherichia coli O157:H7 str. EDL933
Subsystem of iZ_1308, a genome-scale metabolic model of Escherichia coli O157:H7 str. EDL933. It holds 10 reactions and 9 genes.

- ATP + Alpha-D-Ribose 5-phosphate ⇌ AMP + H+ + 5-Phospho-alpha-D-ribose 1-diphosphate in the cytosol. Phosphoribosylpyrophosphate synthetase (EC 2.7.6.1), encoded by prsA [Z1978].
- ATP + 5-Phospho-alpha-D-ribose 1-diphosphate → Diphosphate + 1-(5-Phosphoribosyl)-ATP in the cytosol. ATP phosphoribosyltransferase (EC 2.4.2.17), encoded by hisG [Z3181].
- H2O + 1-(5-Phosphoribosyl)-ATP → H+ + Diphosphate + 1-(5-Phosphoribosyl)-AMP in the cytosol. Phosphoribosyl-ATP pyrophosphatase (EC 3.6.1.31), encoded by hisI [Z3188].
- H2O + 1-(5-Phosphoribosyl)-AMP → 1-(5-Phosphoribosyl)-5-[(5-phosphoribosylamino)methylideneamino]imidazole-4-carboxamide in the cytosol. Phosphoribosyl-AMP cyclohydrolase (EC 3.5.4.19), encoded by hisI [Z3188].
- 1-(5-Phosphoribosyl)-5-[(5-phosphoribosylamino)methylideneamino]imidazole-4-carboxamide ⇌ 5-[(5-phospho-1-deoxyribulos-1-ylamino)methylideneamino]-1-(5-phosphoribosyl)imidazole-4-carboxamide in the cytosol. 1-(5-phosphoribosyl)-5-[(5-phosphoribosylamino)methylideneamino)imidazole-4-carboxamide isomerase (EC 5.3.1.16), encoded by hisA [Z3186].
- L-Glutamine + 5-[(5-phospho-1-deoxyribulos-1-ylamino)methylideneamino]-1-(5-phosphoribosyl)imidazole-4-carboxamide → 5-Amino-1-(5-Phospho-D-ribosyl)imidazole-4-carboxamide + D-erythro-1-(Imidazol-4-yl)glycerol 3-phosphate + L-Glutamate + H+ in the cytosol. Imidazole-glycerol-3-phosphate synthase (EC 4.1.3.-, 2.4.2.-), encoded by hisH [Z3185] and hisF [Z3187].
- D-erythro-1-(Imidazol-4-yl)glycerol 3-phosphate → H2O + 3-(Imidazol-4-yl)-2-oxopropyl phosphate in the cytosol. Imidazoleglycerol-phosphate dehydratase (EC 4.2.1.19), encoded by hisB [Z3184].
- L-Glutamate + 3-(Imidazol-4-yl)-2-oxopropyl phosphate → 2-Oxoglutarate + L-Histidinol phosphate in the cytosol. Histidinol-phosphate transaminase (EC 2.6.1.9), encoded by hisC [Z3183].
- H2O + L-Histidinol phosphate → L-Histidinol + Phosphate in the cytosol. Histidinol-phosphatase (EC 3.1.3.15), encoded by hisB [Z3184].
- H2O + L-Histidinol + 2 NAD+ → 3 H+ + L-Histidine + 2 NADH in the cytosol. Histidinol dehydrogenase (EC 1.1.1.23), encoded by hisD [Z3182].

Genes: hisG, hisD, hisB, hisH, hisF, hisC, hisI, hisA, prsA